SEPHS1 (selenophosphate synthetase 1)
Signalling relations curated in SPIKE. Organism: Homo sapiens.

- Upstream: MYC activates (+) SEPHS1 by transcription regulation. MYC putative target genes [Zeller 2006, PMID 17093053]
- Interacts with: UNC119 (IP) [PMID 16169070]; GBP7 (Y2H) [PMID 16169070]; TNFRSF10D (Y2H) [PMID 17145710, 17353931]; GBP2 (IP) [PMID 16169070]; SEPHS1 (Y2H) [PMID 16189514]; SEPHS1 (Y2H) [PMID 16189514]; SPACA9 (IP) [PMID 16169070]; CRMP1 (IP) [PMID 16169070]; IGSF21 (Y2H) [PMID 16169070, 17145710]; EIF1B (Y2H) [PMID 17145710]; IKBKE (IP) [PMID 17353931]; SAT1 (IP) [PMID 16169070]; ERG28 (IP) [PMID 16169070]; SLC35F6 (Y2H) [PMID 16169070]